THBS4-AS1 (Homo sapiens): relations recorded in Comparative Toxicogenomics Database

THBS4-AS1 is affected by triclosan [PMID 30510588].